Organism: Homo sapiens
Source: UbiBrowser, known E3 ligase substrates

Substrates (1):
- BCL2 (BCL2 apoptosis regulator): PMID 24658274

E3 family: F-box
E3 ubiquitin ligase: FBXO10 (F-box protein 10)
